bis(4-nitrophenyl)phosphate
Macaca fascicularis, Comparative Toxicogenomics Database, MeSH C002887

Effects on cell and tissue processes:
- bis(4-nitrophenyl)phosphate results in decreased chlorinated hydrocarbon catabolic process, in Microsomes, Liver (PMID 28647665)
- [bis(4-nitrophenyl)phosphate results in decreased chlorinated hydrocarbon catabolic process] which results in decreased hydrolysis of Fluorescent Dyes, in Microsomes, Liver (PMID 28647665)
